RHEA:37055: 4-hydroxyphenylpyruvate 3-dimethylallyltransferase

Enzyme classification: EC 2.5.1.111, 4-hydroxyphenylpyruvate 3-dimethylallyltransferase
Equation: 3-(4-hydroxyphenyl)pyruvate + dimethylallyl diphosphate = 3-dimethylallyl-4-hydroxyphenylpyruvate + diphosphate
Left side:
- 3-(4-hydroxyphenyl)pyruvate: CHEBI:36242; formula C9H7O4, charge -1; SMILES O=C([O-])C(=O)Cc1ccc(O)cc1
- dimethylallyl diphosphate [prenyl diphosphate(3−)]: CHEBI:57623; formula C5H9O7P2, charge -3; SMILES CC(C)=CCOP(=O)([O-])OP(=O)([O-])[O-]
Right side:
- 3-dimethylallyl-4-hydroxyphenylpyruvate [3-dimethylallyl-4-hydroxyphenylpyruvate(1−)]: CHEBI:74408; formula C14H15O4, charge -1; SMILES CC(C)=CCc1cc(CC(=O)C(=O)[O-])ccc1O
- diphosphate [diphosphate(3−)]: CHEBI:33019; formula HO7P2, charge -3; SMILES O=P([O-])([O-])OP(=O)([O-])O
Reaction SMILES (left to right): O=C([O-])C(=O)CC1=CC=C(O)C=C1.CC(C)=CCOP(=O)([O-])OP(=O)([O-])[O-]>>CC(C)=CCC1=CC(CC(=O)C(=O)[O-])=CC=C1O.O=P([O-])([O-])OP(=O)([O-])O
Status: approved, chemically balanced.
Cross-references: MetaCyc RXN-14631; KEGG R06757
Comment: Published in: "Novobiocin biosynthesis in Streptomyces spheroides: identification of a dimethylallyl diphosphate:4-hydroxyphenylpyruvate dimethylallyl transferase." Steffensky M., Li S.-M., Vogler B., Heide L. FEMS Microbiol. Ecol. 161:69-74(1998)

Enzymes curated in Swiss-Prot (2 proteins, 2 organisms):
- Streptomyces niveus (Streptomyces spheroides): novQ, 4-hydroxyphenylpyruvate 3-dimethylallyltransferase (Q9L9F1; experimental; PMID:19557032)
- Streptomyces roseochromogenus subsp. oscitans: cloQ, 4-hydroxyphenylpyruvate 3-dimethylallyltransferase (Q8GHB2; experimental; PMID:12618544)

Literature: PMID:19557032, PMID:17077503, PMID:12618544, PMID:12777382, PMID:20946900
